Pathway figure: Notch Signaling Pathway Contributes to Angiogenesis and Tumor Immunity in Breast Cancer
Paper: The Notch Signaling Pathway Contributes to Angiogenesis and Tumor Immunity in Breast Cancer. Nina Jiang, et al. Breast Cancer (Dove Med Press). 2022;14:291-309. PMC9526507, F2
Candidate Homo sapiens genes, from OCR of the figure and alias matching: FOXC2, NOTCH1, DLL4, HEY2, TNF
Candidate Mus musculus genes, from OCR of the figure and alias matching: Foxc2, Notch1, Dll4, Hey2, Tnf

Caption: Role of the Notch signaling pathway in angiogenesis of breast cancer.
